Sarin
Cavia, Comparative Toxicogenomics Database, MeSH D012524

Sarin results in decreased activity of protein:
- ACHE (PMID 19428926)
- BCHE (PMID 19523969)

Interactions in context:
- asoxime chloride inhibits the reaction [Sarin results in decreased activity of ACHE protein] (PMID 19428926)
- methylatropine inhibits the reaction [Sarin results in decreased activity of ACHE protein] (PMID 19523969)
- N,N'-monomethylenebis(pyridiniumaldoxime) inhibits the reaction [Sarin results in decreased activity of ACHE protein] (PMID 20888357)
- Obidoxime Chloride inhibits the reaction [Sarin results in decreased activity of ACHE protein] (PMID 19428926)
- methylatropine inhibits the reaction [Sarin results in decreased activity of BCHE protein] (PMID 19523969)
